# N5-Anhydromevalonyl-N5-hydroxy-L-ornithine
KEGG compound C23207
Also called: N5-Anhydromevalonyl-N5-hydroxyornithine

[Properties]
  Formula: C11H20N2O5
  Exact mass: 260.1372
  Mol weight: 260.29

[Pathways]
  Biosynthesis of various siderophores (map00975)
  Metabolic pathways (map01100)
  Biosynthesis of secondary metabolites (map01110)

[Modules]
  Fusarinine C biosynthesis, ornithine => fusarinine C (M01071)

[Cross-references]
  PubChem: 530846654
